# TRAF2-MALT1 complex

Organism: Homo sapiens
Source: CORUM
Cell line: lymphocyte
Purification: coimmunoprecipitation
Reference: PMID 15125833

MALT1 (824 aa) = splice variant/isoform.

Subunits (2):
- MALT1 (MALT1 paracaspase): Mucosa-associated lymphoid tissue lymphoma translocation protein 1
- TRAF2 (TNF receptor associated factor 2): TNF receptor-associated factor 2

Functions: enzyme activator activity; positive regulation of catalytic activity
